Candidate Homo sapiens genes, from OCR of the figure and alias matching: RARG, ESRRA, RPS6KA6, FABP4, CDC25A, PLA2G1B, CCNB2, TBXAS1, CCNB3, NQO2, NCOA2, CYP19A1, CYP1A2, CYP2C9, PRKAB1, AKR1C3, CSNK2A2, TP53, AKR1C2, AKR1B1, DYRK2, PTGES
Candidate Mus musculus genes, from OCR of the figure and alias matching: Rarg, Esrra, Rps6ka6, Fabp4, Cdc25a, Pla2g1b, Ccnb2, Tbxas1, Ccnb3, Nqo2, Ncoa2, Cyp19a1, Cyp1a2, Prkab1, Csnk2a2, Akr1b1, Dyrk2, Ptges

Caption: DILI-related processes inferred from predicted targets and pathway annotations. Processes were based on SVM (red) and RF (yellow) models or both (orange) on the DILI (−vLessConcern) dataset. All processes are linked to the corresponding over-represented proteins in grey (19 proteins with highest feature importance). Multiple highly similar genesets were combined to arachidonic acid metabolism, Cytochrome P450 and biotransformation with the individual genesets being mapped in Table . Biotransformation and Cytochrome P450 are identified by both methods, while additional pathways identified by SVM point to lipid metabolism and cell cycle, and TP53 regulation is identified by RF. Moreover, arachidonic acid metabolism (SVM) and prostaglandin synthesis (RF), two biologically closely related processes, are identified
Paper: Prediction and mechanistic analysis of drug-induced liver injury (DILI) based on chemical structure. Anika Liu, et al. Biol Direct. 2021;16:6. PMC7814730, F4
Pathway figure: DILI-related processes inferred from predicted targets and pathway annotations
